Pathway: D-glucarate degradation
Organism: Pseudomonas savastanoi pv. phaseolicola (strain 1448A / Race 6) (Pseudomonas syringae pv. phaseolicola (strain 1448A / Race 6))

Class: Carbohydrate acid metabolism

Sub-pathway: 2,5-dioxopentanoate from D-glucarate
Step 2 of 2: Probable 5-dehydro-4-deoxyglucarate dehydratase, gene PSPPH_4252, UniProt Q48E20, EC 4.2.1.41
  5-dehydro-4-deoxy-D-glucarate + H(+) = 2,5-dioxopentanoate + CO2 + H2O [RHEA:24608]
  Evidence for the pathway: by sequence model
